Pathway figure: DHP-mediated apoptosis in HCT116 cells
Paper: Acetylated Dendrobium huoshanense polysaccharide: a novel inducer of apoptosis in colon cancer cells via Fas–FasL pathway activation and metabolic reprogramming. Liang Yao, et al. Front Oncol. 2025;15(NA). PMC11913854, F7
Candidate Homo sapiens genes, from OCR of the figure and alias matching: FAS, FADD, WAS, BID, AFA1

Caption: Mechanism of DHP-mediated apoptosis in HCT116 cells. In the state of metabolic reprogramming, cell metabolism shifts primarily toward anabolism, and DHP promotes this process by inhibiting the PI3K/AKT signaling pathway. Downstream of AKT, it regulates ST6Gal-I in the cytoplasm and ROS in the mitochondria. Specifically, AKT inhibits ST6Gal-I by downregulating the sialic acid modification of Fas, thereby enhancing Fas ligand sensitivity and activating downstream caspase-8. This leads to the cleavage of Bid into tBid, which translocates to the mitochondrial membrane resulting in a decrease in MMP. Simultaneously, AKT promotes ROS production, and high levels of mitochondrial ROS further damage MMP. Together with the aforementioned Fas receptor pathway, this results in a significant reduction in MMP promoting the leakage of proteins such as cytochrome c (Cyt-c) and apoptotic protease-activating factor-1 (APAF-1), activating caspase-3, initiating the caspase cascade, cleaving nuclear DNA, and ultimately inducing apoptosis. AKT, protein kinase B; DHP, Dendrobium huoshanense polysaccharide; ETC, electron transport chain; FADD, Fas-associated death domain protein; Fas–FasL, Fas receptor–Fas ligand; ROS, reactive oxygen species; SA α-2-6 gal, sialic acid α-2,6-galactose; UDP-GlcNAc, uridine diphosphate N-acetylglucosamine
